1-hexadecanoyl-2-acetyl-sn-glycero-3-phosphocholine (cpd40560) in ModelSEED biochemistry

formula C26H52NO8P, charge 0; SMILES CCCCCCCCCCCCCCCC(=O)OC[C@H](COP(=O)([O-])OCC[N+](C)(C)C)OC(C)=O; InChIKey XPAXRSJGGFVTFM-RUZDIDTESA-N

Synonyms: (2R)-2-acetoxy-3-(hexadecanoyloxy)propyl 2-(trimethylazaniumyl)ethyl phosphate; (2R)-2-acetoxy-3-(palmitoyloxy)propyl 2-(trimethylazaniumyl)ethyl phosphate; 1-O-Palmitoyl-2-O-acetyl-sn-glyceryl-3-phosphorylcholine; 1-Palmitoyl-2-acetyl-sn-glycero-3-phosphorylcholine; 1-palmitoyl-2-acetyl-sn-phosphatidylcholine; PC(16:0/2:0)

ChEBI 75219

Formed in:
- Acetyl-CoA + 1-Palmitoylglycerophosphocholine <=> CoA + 1-hexadecanoyl-2-acetyl-sn-glycero-3-phosphocholine (rxn50706)
- 1-Palmitoylglycerophosphocholine + 2-Acetyl-1-alkyl-sn-glycero-3-phosphocholine <=> 1-Alkyl-sn-glycero-3-phosphocholine + 1-hexadecanoyl-2-acetyl-sn-glycero-3-phosphocholine (rxn53539)
Consumed in:
- H2O + 1-hexadecanoyl-2-acetyl-sn-glycero-3-phosphocholine => Acetate + H+ + 1-Palmitoylglycerophosphocholine (rxn51343)